ZNF622
Organism: Homo sapiens
Identifier: Q969S3
Protein name: Cytoplasmic 60S subunit biogenesis factor ZNF622

Regulation collected from pathway and interaction resources:
MAP3K5 (Mitogen-activated protein kinase kinase kinase 5) activates ZNF622 [IntAct, PhosphoSite, SIGNOR, iPTMnet; PMID 21771788]
MELK (Maternal embryonic leucine zipper kinase) acts on ZNF622 [HPRD, PhosphoPoint; PMID 11802789]
AR (Androgen receptor) regulates transcription of ZNF622 [HTRIdb; PMID 20610535]
Phosphorylation at Ser314 by MAP3K5 [PhosphoSite, SIGNOR; PMID 21771788]
Phosphorylation at Thr318 by MAP3K5 [PhosphoSite, SIGNOR; PMID 21771788]
Binding partners, no direction known: APP [HINT, InnateDB; PMID 21244100, 21832049]; MYBL2 [HPRD, SPIKE; PMID 12645566, 16189514]; OAS3 [HINT, InnateDB; PMID 21903422, 30833792]; ZNF622 [HPRD, Lit-BM-17; PMID 11802789]

Intercellular roles and location: intracellular